Riboflavin biosynthesis in Mycolicibacterium gilvum (strain PYR-GCK) (Mycobacterium gilvum (strain PYR-GCK))

Class: Cofactor biosynthesis

Sub-pathway: 2-hydroxy-3-oxobutyl phosphate from D-ribulose 5-phosphate
Step 1 of 1: Riboflavin biosynthesis protein RibBA, gene ribBA (Mflv_3719), UniProt A4TC13, EC 4.1.99.12, 3.5.4.25
  D-ribulose 5-phosphate = (2S)-2-hydroxy-3-oxobutyl phosphate + formate + H(+) [RHEA:18457]
  GTP + 4 H2O = 2,5-diamino-6-hydroxy-4-(5-phosphoribosylamino)-pyrimidine + formate + 2 phosphate + 3 H(+) [RHEA:23704]
  Cofactors: Mg(2+), Mn(2+), Zn(2+)
  Evidence for the pathway: by sequence model

Sub-pathway: 5-amino-6-(D-ribitylamino)uracil from GTP
Step 1 of 4: Riboflavin biosynthesis protein RibBA, gene ribBA (Mflv_3719), UniProt A4TC13, EC 4.1.99.12, 3.5.4.25
  D-ribulose 5-phosphate = (2S)-2-hydroxy-3-oxobutyl phosphate + formate + H(+) [RHEA:18457]
  GTP + 4 H2O = 2,5-diamino-6-hydroxy-4-(5-phosphoribosylamino)-pyrimidine + formate + 2 phosphate + 3 H(+) [RHEA:23704]
  Cofactors: Mg(2+), Mn(2+), Zn(2+)
  Function: Catalyzes the conversion of D-ribulose 5-phosphate to formate and 3,4-dihydroxy-2-butanone 4-phosphate.
  Function: Catalyzes the conversion of GTP to 2,5-diamino-6-ribosylamino-4(3H)-pyrimidinone 5'-phosphate (DARP), formate and pyrophosphate.
  Evidence for the pathway: by sequence model

Sub-pathway: riboflavin from 2-hydroxy-3-oxobutyl phosphate and 5-amino-6-(D-ribitylamino)uracil
Step 1 of 2: 6,7-dimethyl-8-ribityllumazine synthase, gene ribH (Mflv_3718), UniProt A4TC12, EC 2.5.1.78
  (2S)-2-hydroxy-3-oxobutyl phosphate + 5-amino-6-(D-ribitylamino)uracil = 6,7-dimethyl-8-(1-D-ribityl)lumazine + phosphate + 2 H2O + H(+) [RHEA:26152]
  Evidence for the pathway: by sequence model
